MIX23 (coiled-coil domain containing 58)
Signalling relations curated in SPIKE. Organism: Homo sapiens.

Interacts with: IKBKE (Y2H) [PMID 17145710]